MNXR164179: reaction in the MetaNetX namespace

Reaction: 2 a reduced ferredoxin [iron-sulfur] cluster (MNXM169) + H(+) (MNXM1) + 2 2,4-dibromophenol (MNXM34511) + O2 (MNXM735438) = 2 an oxidized ferredoxin [iron-sulfur] cluster (MNXM178) + 2,4-dibromo-6-(2,4-dibromophenoxy)phenol (MNXM818697) + 2 H2O (WATER)
Mass and charge balanced.
Compounds:
- a reduced ferredoxin [iron-sulfur] cluster (MNXM169; metacycM:Reduced-ferredoxins), Fe2S2*8, charge 1, SMILES [*][*][Fe+2]1([*][*])[S-2][Fe+3]([*][*])([*][*])[S-2]1
- H(+) (MNXM1; mnx:PROTON), H, charge 1, SMILES [H+]
- 2,4-dibromophenol (MNXM34511; chebi:34238), C6H4Br2O, charge 0, SMILES OC1=C(Br)C=C(Br)C=C1
- O2 (MNXM735438; chebi:15379), O2, charge 0, SMILES O=O
- an oxidized ferredoxin [iron-sulfur] cluster (MNXM178; metacycM:Oxidized-ferredoxins), Fe2S2*8, charge 2, SMILES [*][*][Fe+3]1([*][*])[S-2][Fe+3]([*][*])([*][*])[S-2]1
- 2,4-dibromo-6-(2,4-dibromophenoxy)phenol (MNXM818697; metacycM:CPD-20585), C12H5Br4O2, charge -1, SMILES [O-]C1=C(OC2=C(Br)C=C(Br)C=C2)C=C(Br)C=C1Br
- H2O (WATER; mnx:WATER), H2O, charge 0, SMILES [H]O[H]
EC numbers: 1.14.19.M18

The same reaction in each source database:
- MetaCyc RXN-19060: 2 2,4-dibromophenol + dioxygen + 2 a reduced ferredoxin [iron-sulfur] cluster + H+ => 2,4-dibromo-6-(2,4-dibromophenoxy)phenol + 2 H2O + 2 an oxidized ferredoxin [iron-sulfur] cluster
